Regulator: LLPH (LLP homolog, long-term synaptic facilitation factor)
Species: Homo sapiens
Database: CollecTRI2
Regulator class: candidate transcription cofactor
Content: signed links from curated resources and from text mining of abstracts (ExTRI2); counts in brackets are statements of an increase or a decrease

Activated targets (1):
- CEBPA (CCAAT enhancer binding protein alpha): ExTRI2; PMID 16504938
